leukotriene A4(1-)
Type: small molecule
Organism: Homo sapiens
Identifier: CHEBI:57463

Targets:
1. leukotriene A4(1-) (small molecule) up-regulates the quantity of leukotriene C4(2-) (small molecule) as its precursor. PMID 27365393